UMP biosynthesis via de novo pathway in Vibrio vulnificus (strain CMCP6)

Class: Pyrimidine metabolism

Sub-pathway: (S)-dihydroorotate from bicarbonate
Step 1 of 3: Carbamoyl phosphate synthase small chain, gene carA (VV1_0566), UniProt Q8DEM1, EC 6.3.5.5
  hydrogencarbonate + L-glutamine + 2 ATP + H2O = carbamoyl phosphate + L-glutamate + 2 ADP + phosphate + 2 H(+) [RHEA:18633]
  L-glutamine + H2O = L-glutamate + NH4(+) [RHEA:15889]
  Function: Small subunit of the glutamine-dependent carbamoyl phosphate synthetase (CPSase). CPSase catalyzes the formation of carbamoyl phosphate from the ammonia moiety of glutamine, carbonate, and phosphate donated by ATP, constituting the first step of 2 biosynthetic pathways, one leading to arginine and/or urea and the other to pyrimidine nucleotides. The small subunit (glutamine amidotransferase) binds and cleaves glutamine to supply the large subunit with the substrate ammonia.
  Evidence for the pathway: by sequence model
Step 1 of 3: Carbamoyl phosphate synthase large chain, gene carB (VV1_0565), UniProt Q8DEM2, EC 6.3.4.16, 6.3.5.5
  hydrogencarbonate + L-glutamine + 2 ATP + H2O = carbamoyl phosphate + L-glutamate + 2 ADP + phosphate + 2 H(+) [RHEA:18633]
  hydrogencarbonate + NH4(+) + 2 ATP = carbamoyl phosphate + 2 ADP + phosphate + 2 H(+) [RHEA:18029]
  Cofactors: Mg(2+), Mn(2+)
  Function: Large subunit of the glutamine-dependent carbamoyl phosphate synthetase (CPSase). CPSase catalyzes the formation of carbamoyl phosphate from the ammonia moiety of glutamine, carbonate, and phosphate donated by ATP, constituting the first step of 2 biosynthetic pathways, one leading to arginine and/or urea and the other to pyrimidine nucleotides. The large subunit (synthetase) binds the substrates ammonia (free or transferred from glutamine from the small subunit), hydrogencarbonate and ATP and carries out an ATP-coupled ligase reaction, activating hydrogencarbonate by forming carboxy phosphate which reacts with ammonia to form carbamoyl phosphate.
  Evidence for the pathway: by sequence model
Step 2 of 3: Aspartate carbamoyltransferase catalytic subunit, gene pyrB (VV1_1465), UniProt Q8DCF6, EC 2.1.3.2
  carbamoyl phosphate + L-aspartate = N-carbamoyl-L-aspartate + phosphate + H(+) [RHEA:20013]
  Evidence for the pathway: by sequence model
Step 3 of 3: Dihydroorotase, gene pyrC (VV2_1596), UniProt Q8D3T9, EC 3.5.2.3
  (S)-dihydroorotate + H2O = N-carbamoyl-L-aspartate + H(+) [RHEA:24296]
  Cofactors: Zn(2+)
  Function: Catalyzes the reversible cyclization of carbamoyl aspartate to dihydroorotate.
  Evidence for the pathway: by sequence model

Sub-pathway: orotate from (S)-dihydroorotate (quinone route)
Step 1 of 1: Dihydroorotate dehydrogenase (quinone), gene pyrD (VV1_2637), UniProt Q8D9G5, EC 1.3.5.2
  (S)-dihydroorotate + a quinone = orotate + a quinol [RHEA:30187]
  Cofactors: FMN
  Location: Cell membrane; Peripheral membrane protein
  Function: Catalyzes the conversion of dihydroorotate to orotate with quinone as electron acceptor.
  Evidence for the pathway: by sequence model

Sub-pathway: UMP from orotate
Step 1 of 2: Orotate phosphoribosyltransferase, gene pyrE (VV1_0831), UniProt Q8DDX5, EC 2.4.2.10
  orotidine 5'-phosphate + diphosphate = orotate + 5-phospho-alpha-D-ribose 1-diphosphate [RHEA:10380]
  Cofactors: Mg(2+)
  Evidence for the pathway: by sequence model
Step 2 of 2: Orotidine 5'-phosphate decarboxylase, gene pyrF (VV1_2977), UniProt Q8D8J6, EC 4.1.1.23
  orotidine 5'-phosphate + H(+) = UMP + CO2 [RHEA:11596]
  Function: Catalyzes the decarboxylation of orotidine 5'-monophosphate (OMP) to uridine 5'-monophosphate (UMP).
  Evidence for the pathway: by sequence model
